# 4-hydroxy-2,2'-bipyrrole-5-carbaldehyde O-methyltransferase
KEGG ortholog K21786
Symbol: pigF
EC: 2.1.1.-

## Reactions catalysed
4-Hydroxy-2,2'-bipyrrole-5-carbaldehyde + S-Adenosyl-L-methionine <=> 4-Methoxy-2,2'-bipyrrole-5-carbaldehyde + S-Adenosyl-L-homocysteine (R11670)

## Pathways
Prodigiosin biosynthesis (map00333)
Metabolic pathways (map01100)
Biosynthesis of secondary metabolites (map01110)

## Modules
Prodigiosin biosynthesis, L-proline => prodigiosin (M00837)

## Cross-references
COG: COG0500

## References
Williamson NR et al. Biosynthesis of the red antibiotic, prodigiosin, in Serratia: identification of a novel 2-methyl-3-n-amyl-pyrrole (MAP) assembly pathway, definition of the terminal condensing enzyme, and implications for undecylprodigiosin biosynthesis in Streptomyces. Mol Microbiol 56:971-89 (2005) doi:10.1111/j.1365-2958.2005.04602.x
Harris AK et al. The Serratia gene cluster encoding biosynthesis of the red antibiotic, prodigiosin, shows species- and strain-dependent genome context variation. Microbiology 150:3547-60 (2004) doi:10.1099/mic.0.27222-0
